LINC02603 (Homo sapiens): relations recorded in Comparative Toxicogenomics Database

LINC02603 is affected by N,N-diethyl-m-toluamide [PMID 28991164]; aristolochic acid A [PMID 33212167]; fipronil [PMID 28991164]; methotrexate [PMID 24449571].